Automatic matches of the figure's words to Homo sapiens gene names (unchecked): F9, TAS2R38, PTCH1, RET, CCDC6, TRPM5, GCG, GLP1R, ZGLP1, CCK, RIPK2

Caption: In the endocrine system, TAS2R activation in thyroid cells leads to an increase in intracellular calcium ion concentration, potentially affecting the absorption and utilization of iodine ions and influencing the synthesis of thyroid hormones (T3 and T4). In the choroid plexus epithelial cells, TAS2R activation by DB triggers a calcium response via the PLCβ₂ and IP₃ signaling pathways and activates cation flow mediated by the TRPM5 channel, which may play a role in the chemical surveillance and detoxification functions of the blood-brain barrier. Upon bitter activation of TAS2R, intracellular calcium levels rise, further promoting the secretion of glucagon-like peptide-1 (GLP-1) and CCK. In skin-infiltrating lymphocytes, TAS2R is activated by bitter agonists, potentially influencing lymphocyte migration and distribution through intracellular signaling pathways, though the specific mechanisms remain unclear
Paper: Innate immune functions of bitter taste receptors across physiological systems. Xinyao Huang, et al. J Transl Med. 2026;24(NA). PMC12983526, F8
Pathway figure: Innate immune functions of bitter taste receptors across physiological systems
